Relations of Homo sapiens SCARNA16 in Comparative Toxicogenomics Database, through Pathway Commons

SCARNA16 is affected by Resveratrol [PMID 23557933]; benzo[a]pyrene [PMID 27901495]; cisplatin [PMID 27392435]; doxorubicin [PMID 29803840]; picene [PMID 32251684].